Curated chemical-gene interactions, Comparative Toxicogenomics Database
Organism: Rattus norvegicus

The compound results in increased expression of protein:
- Atg7, Bax, Becn1, Bid (PMID 22540380)

The compound results in decreased activity of protein:
- Casp3, Casp8 (PMID 22540380)

Compound: (4,4-dimethyl-2,2-bipyridine)(acetylacetonate)copper(II) (MeSH C525246)
